Organism: Homo sapiens

Regulation collected from pathway and interaction resources:
KMT2A (Histone-lysine N-methyltransferase 2A) activates [this gene product] [SPIKE; PMID 15941828]
PRKDC (DNA-dependent protein kinase catalytic subunit) acts on [this gene product] [PhosphoSite; PMID 27239043]
KDM6A (Lysine-specific demethylase 6A) induces transcription of [this gene product] [SIGNOR; PMID 24561908]
Transcription factors without a cited paper, each regulates transcription of [this gene product]: KMT2A [TFe, DoRothEA confidence A]
hsa-miR-181a-5p targets the mRNA of [this gene product] [miRecords; PMID 16489342]
Phosphorylation at Ser98 by PRKDC [PhosphoSite]
Phosphorylation at Thr119 by PRKDC [PhosphoSite]
Binding partners, no direction known: MEIS1 [HINT, HPRD; PMID 15617687, 16087734]

Intercellular roles and location: intracellular

Target: HOXA11
Identifier: P31270
Protein name: Homeobox protein Hox-A11